One subsystem of iAM_Pv461, a genome-scale metabolic model of Plasmodium vivax Sal-1: 1 reaction and 2 genes.
The model file names no subsystems; reactions are grouped by the subsystem or pathway that their identifiers have in BiGG, VMH, KEGG or MetaCyc, so a group may be only a fragment of its pathway.

1. Lysine decarboxylase, EC 4.1.1.18
   H+ + L-Lysine -> 1,5-Diaminopentane + CO2  (cytosol)
   Genes: PVX_000955 or PVX_089645

Genes: PVX_000955, PVX_089645

Subsystem: Threonine and Lysine Metabolism